Transcription factor: Pou5f1 (POU domain, class 5, transcription factor 1)
Organism: Mus musculus
Source: TRRUST v2
Content: regulatory links found by sentence-based text mining and checked by hand

Activated targets (12):
- Fgf4 (fibroblast growth factor 4): PMID 7590241, 14988001
- Kif2a (kinesin family member 2A): PMID 19951688
- Klf2 (Kruppel-like transcription factor 2 (lung)): PMID 19951688
- Lefty1 (left right determination factor 1): PMID 16954384
- Mesp1 (mesoderm posterior 1): PMID 23417899
- Mir302a (microRNA 302a): PMID 20857206, 24040406
- Nanog (Nanog homeobox): PMID 18687992, 22745796, 15860457, 16541131, 19528230, 19816951, 22787153, 25743411
- Pax2 (paired box 2): PMID 15580630
- Pou5f1 (POU domain, class 5, transcription factor 1): PMID 15988017, 15557334
- Rif1 (replication timing regulatory factor 1): PMID 25569105
- Tet2 (tet methylcytosine dioxygenase 2): PMID 23254757
- Utf1 (undifferentiated embryonic cell transcription factor 1): PMID 15923625, 10409735

Repressed targets (6):
- Cdkn1a (cyclin dependent kinase inhibitor 1A): PMID 19968627, 22480685
- Cdx2 (caudal type homeobox 2): PMID 23743205
- Gata6 (GATA binding protein 6): PMID 14990861
- Myod1 (myogenic differentiation 1): PMID 21425413
- Tpt1 (tumor protein, translationally-controlled 1): PMID 19968627
- Xist (inactive X specific transcripts): PMID 21085182

Targets reported both ways (1):
- Sox2 (SRY (sex determining region Y)-box 2): PMID 15988017, 17324942, 16541131, 18238855

Targets, direction not stated (8):
- Sema6a (sema domain, transmembrane domain (TM), and cytoplasmic domain, (semaphorin) 6A): PMID 17671748
- Zfp819 (zinc finger protein 819): PMID 23954693
- Stk40 (serine/threonine kinase 40): PMID 20080709
- Zfp42 (zinc finger protein 42): PMID 7945330
- Nr0b1 (nuclear receptor subfamily 0, group B, member 1): PMID 18471437
- Hst1 (hybrid sterility 1): PMID 8143853
- Eed (embryonic ectoderm development): PMID 18201968
- Fgf8 (fibroblast growth factor 8): PMID 15580630
